SUPT6H: innate immunity interactions
Curated in InnateDB. Organism: Homo sapiens.

- BMI1 physically associates with SUPT6H (physical association). coimmunoprecipitation, epithelial cell, prostate gland, PMID 24457600